multiphosphoryl transfer protein
KEGG ortholog K11183
Symbol: fruB, fpr
EC: 2.7.1.202

Pathways
* Phosphotransferase system (PTS) (map02060)

Functional classification
* KEGG Orthology (KO) > Brite Hierarchies > Protein families: signaling and cellular processes > Transporters
* Enzymes > 2. Transferases > 2.7  Transferring phosphorus-containing groups > 2.7.1  Phosphotransferases with an alcohol group as acceptor > 2.7.1.202  protein-Npi-phosphohistidine---D-fructose phosphotransferase
* Transporters > Phosphotransferase system (PTS) > Enzyme I and HPr > Multiphosphoryl transfer protein

Genes in model organisms
* Escherichia coli K-12 MG1655: fruB

Cross-references
* COG: COG4668 COG1925
* GO: 0008982
* TC: 4.A.2.1

References
* Geerse RH et al. The PEP: fructose phosphotransferase system in Salmonella typhimurium: FPr combines enzyme IIIFru and pseudo-HPr activities. Mol Gen Genet 216:517-25 (1989) PMID:2546043
* Reizer J et al. Sequence of the fruB gene of Escherichia coli encoding the diphosphoryl transfer protein (DTP) of the phosphoenolpyruvate: sugar phosphotransferase system. FEMS Microbiol Lett 118:159-62 (1994) PMID:8013873
